Metabolic coordination of macrophage activation
Macrophages in obesity and non-alcoholic fatty liver disease: Crosstalk with metabolism. Sander Lefere, et al. JHEP Rep. 2019 May;1(1):30-43. PMC7052781, F2

Metabolic coordination of macrophage activation. (A) Inflammatory (M1) activation. LPS and/or IFNγ stimulation increases glucose consumption, which is converted to lactate instead of entering the Krebs cycle as pyruvate. The pentose phosphate pathway and fatty acid synthesis are activated to generate biomolecules. These metabolic alterations depend in part on HIF-1α, which stimulates glucose entry and conversion to lactate and directly promotes M1 gene expression. (B) M2 polarization depends on increased β-oxidation and oxidative phosphorylation of fatty acids. This is fuelled by the uptake and lysosomal breakdown of TAGs and the de novo synthesis from glucose. PPARγ and PPARδ bind these intracellular lipids and are key effectors of the metabolic and phenotype switch upon IL-4 stimulation. (C) Macrophages display a metabolically activated phenotype upon stimulation with SFAs. In the adipose tissue, one mechanism of SFA uptake is through the digestion of dead adipocytes at crown-like structures. Binding of LPS primes macrophages towards the pro-inflammatory effects of SFAs, leading to a distinct macrophage phenotype that secretes inflammatory mediators such as IL-1β. PPARγ has a dual role in stimulating the clearance and breakdown of dead adipocytes, and inhibiting the production of inflammatory cytokines. ER, endoplasmic reticulum; LPS, lipopolysaccharide; PPP, pentose phosphate pathway; SFA, saturated fatty acid; TAGs, triacylglycerides; UFA, unsaturated fatty acid.

Text mining of the figure suggests these Homo sapiens genes: IFNG, CD36, TLR4
